Caption: The bacterial cell wall biosynthesis pathway.
Paper: Synthesis of Substrates and Biochemical Probes for Study of the Peptidoglycan Biosynthetic Pathway. Radha S. Narayan, et al. European J Org Chem. ;2007(9):1399-1414. PMC2597805, F1
Pathway figure: The bacterial cell wall biosynthesis pathway
